Curated chemical-gene interactions, Comparative Toxicogenomics Database (part 92 of 110)
Organism: Homo sapiens

- [NOG protein co-treated with trichostatin A co-treated with the compound co-treated with 4-(5-benzo(1,3)dioxol-5-yl-4-pyridin-2-yl-1H-imidazol-2-yl)benzamide] results in decreased expression of SYTL2 mRNA (PMID 27188386)
- [NOG protein co-treated with trichostatin A co-treated with the compound co-treated with 4-(5-benzo(1,3)dioxol-5-yl-4-pyridin-2-yl-1H-imidazol-2-yl)benzamide] results in decreased expression of TAB2 mRNA (PMID 27188386)
- [NOG protein co-treated with trichostatin A co-treated with the compound co-treated with 4-(5-benzo(1,3)dioxol-5-yl-4-pyridin-2-yl-1H-imidazol-2-yl)benzamide] results in decreased expression of TADA1 mRNA (PMID 27188386)
- [NOG protein co-treated with trichostatin A co-treated with the compound co-treated with 4-(5-benzo(1,3)dioxol-5-yl-4-pyridin-2-yl-1H-imidazol-2-yl)benzamide] results in decreased expression of TAOK1 mRNA (PMID 27188386)
- [NOG protein co-treated with trichostatin A co-treated with the compound co-treated with 4-(5-benzo(1,3)dioxol-5-yl-4-pyridin-2-yl-1H-imidazol-2-yl)benzamide] results in decreased expression of TARDBP mRNA (PMID 27188386)
- [NOG protein co-treated with trichostatin A co-treated with the compound co-treated with 4-(5-benzo(1,3)dioxol-5-yl-4-pyridin-2-yl-1H-imidazol-2-yl)benzamide] results in decreased expression of TARS3 mRNA (PMID 27188386)
- [NOG protein co-treated with trichostatin A co-treated with the compound co-treated with 4-(5-benzo(1,3)dioxol-5-yl-4-pyridin-2-yl-1H-imidazol-2-yl)benzamide] results in decreased expression of TBC1D30 mRNA (PMID 27188386)
- [NOG protein co-treated with trichostatin A co-treated with the compound co-treated with 4-(5-benzo(1,3)dioxol-5-yl-4-pyridin-2-yl-1H-imidazol-2-yl)benzamide] results in decreased expression of TBC1D9 mRNA (PMID 27188386)
- [NOG protein co-treated with trichostatin A co-treated with the compound co-treated with 4-(5-benzo(1,3)dioxol-5-yl-4-pyridin-2-yl-1H-imidazol-2-yl)benzamide] results in decreased expression of TBL1X mRNA (PMID 27188386)
- [NOG protein co-treated with trichostatin A co-treated with the compound co-treated with 4-(5-benzo(1,3)dioxol-5-yl-4-pyridin-2-yl-1H-imidazol-2-yl)benzamide] results in decreased expression of TBL1XR1 mRNA (PMID 27188386)
- [NOG protein co-treated with trichostatin A co-treated with the compound co-treated with 4-(5-benzo(1,3)dioxol-5-yl-4-pyridin-2-yl-1H-imidazol-2-yl)benzamide] results in decreased expression of TCEAL7 mRNA (PMID 27188386)
- [NOG protein co-treated with trichostatin A co-treated with the compound co-treated with 4-(5-benzo(1,3)dioxol-5-yl-4-pyridin-2-yl-1H-imidazol-2-yl)benzamide] results in decreased expression of TCF3 mRNA (PMID 27188386)
- [NOG protein co-treated with trichostatin A co-treated with the compound co-treated with 4-(5-benzo(1,3)dioxol-5-yl-4-pyridin-2-yl-1H-imidazol-2-yl)benzamide] results in decreased expression of TCF4 mRNA (PMID 27188386)
- [NOG protein co-treated with trichostatin A co-treated with the compound co-treated with 4-(5-benzo(1,3)dioxol-5-yl-4-pyridin-2-yl-1H-imidazol-2-yl)benzamide] results in decreased expression of TCF7L2 mRNA (PMID 27188386)
- [NOG protein co-treated with trichostatin A co-treated with the compound co-treated with 4-(5-benzo(1,3)dioxol-5-yl-4-pyridin-2-yl-1H-imidazol-2-yl)benzamide] results in decreased expression of TCIM mRNA (PMID 27188386)
- [NOG protein co-treated with trichostatin A co-treated with the compound co-treated with 4-(5-benzo(1,3)dioxol-5-yl-4-pyridin-2-yl-1H-imidazol-2-yl)benzamide] results in decreased expression of TENT5A mRNA (PMID 27188386)
- [NOG protein co-treated with trichostatin A co-treated with the compound co-treated with 4-(5-benzo(1,3)dioxol-5-yl-4-pyridin-2-yl-1H-imidazol-2-yl)benzamide] results in decreased expression of TET2 mRNA (PMID 27188386)
- [NOG protein co-treated with trichostatin A co-treated with the compound co-treated with 4-(5-benzo(1,3)dioxol-5-yl-4-pyridin-2-yl-1H-imidazol-2-yl)benzamide] results in decreased expression of TFDP2 mRNA (PMID 27188386)
- [NOG protein co-treated with trichostatin A co-treated with the compound co-treated with 4-(5-benzo(1,3)dioxol-5-yl-4-pyridin-2-yl-1H-imidazol-2-yl)benzamide] results in decreased expression of TGIF1 mRNA (PMID 27188386)
- [NOG protein co-treated with trichostatin A co-treated with the compound co-treated with 4-(5-benzo(1,3)dioxol-5-yl-4-pyridin-2-yl-1H-imidazol-2-yl)benzamide] results in decreased expression of THAP1 mRNA (PMID 27188386)
- [NOG protein co-treated with trichostatin A co-treated with the compound co-treated with 4-(5-benzo(1,3)dioxol-5-yl-4-pyridin-2-yl-1H-imidazol-2-yl)benzamide] results in decreased expression of THAP2 mRNA (PMID 27188386)
- [NOG protein co-treated with trichostatin A co-treated with the compound co-treated with 4-(5-benzo(1,3)dioxol-5-yl-4-pyridin-2-yl-1H-imidazol-2-yl)benzamide] results in decreased expression of THAP9 mRNA (PMID 27188386)
- [NOG protein co-treated with trichostatin A co-treated with the compound co-treated with 4-(5-benzo(1,3)dioxol-5-yl-4-pyridin-2-yl-1H-imidazol-2-yl)benzamide] results in decreased expression of THNSL1 mRNA (PMID 27188386)
- [NOG protein co-treated with trichostatin A co-treated with the compound co-treated with 4-(5-benzo(1,3)dioxol-5-yl-4-pyridin-2-yl-1H-imidazol-2-yl)benzamide] results in decreased expression of THYN1 mRNA (PMID 27188386)
- [NOG protein co-treated with trichostatin A co-treated with the compound co-treated with 4-(5-benzo(1,3)dioxol-5-yl-4-pyridin-2-yl-1H-imidazol-2-yl)benzamide] results in decreased expression of TIA1 mRNA (PMID 27188386)
- [NOG protein co-treated with trichostatin A co-treated with the compound co-treated with 4-(5-benzo(1,3)dioxol-5-yl-4-pyridin-2-yl-1H-imidazol-2-yl)benzamide] results in decreased expression of TIGD1 mRNA (PMID 27188386)
- [NOG protein co-treated with trichostatin A co-treated with the compound co-treated with 4-(5-benzo(1,3)dioxol-5-yl-4-pyridin-2-yl-1H-imidazol-2-yl)benzamide] results in decreased expression of TIGD2 mRNA (PMID 27188386)
- [NOG protein co-treated with trichostatin A co-treated with the compound co-treated with 4-(5-benzo(1,3)dioxol-5-yl-4-pyridin-2-yl-1H-imidazol-2-yl)benzamide] results in decreased expression of TIMP3 mRNA (PMID 27188386)
- [NOG protein co-treated with trichostatin A co-treated with the compound co-treated with 4-(5-benzo(1,3)dioxol-5-yl-4-pyridin-2-yl-1H-imidazol-2-yl)benzamide] results in decreased expression of TJP3 mRNA (PMID 27188386)
- [NOG protein co-treated with trichostatin A co-treated with the compound co-treated with 4-(5-benzo(1,3)dioxol-5-yl-4-pyridin-2-yl-1H-imidazol-2-yl)benzamide] results in decreased expression of TK2 mRNA (PMID 27188386)
- [NOG protein co-treated with trichostatin A co-treated with the compound co-treated with 4-(5-benzo(1,3)dioxol-5-yl-4-pyridin-2-yl-1H-imidazol-2-yl)benzamide] results in decreased expression of TLE4 mRNA (PMID 27188386)
- [NOG protein co-treated with trichostatin A co-treated with the compound co-treated with 4-(5-benzo(1,3)dioxol-5-yl-4-pyridin-2-yl-1H-imidazol-2-yl)benzamide] results in decreased expression of TLK1 mRNA (PMID 27188386)
- [NOG protein co-treated with trichostatin A co-treated with the compound co-treated with 4-(5-benzo(1,3)dioxol-5-yl-4-pyridin-2-yl-1H-imidazol-2-yl)benzamide] results in decreased expression of TLK2 mRNA (PMID 27188386)
- [NOG protein co-treated with trichostatin A co-treated with the compound co-treated with 4-(5-benzo(1,3)dioxol-5-yl-4-pyridin-2-yl-1H-imidazol-2-yl)benzamide] results in decreased expression of TMEM158 mRNA (PMID 27188386)
- [NOG protein co-treated with trichostatin A co-treated with the compound co-treated with 4-(5-benzo(1,3)dioxol-5-yl-4-pyridin-2-yl-1H-imidazol-2-yl)benzamide] results in decreased expression of TMEM170B mRNA (PMID 27188386)
- [NOG protein co-treated with trichostatin A co-treated with the compound co-treated with 4-(5-benzo(1,3)dioxol-5-yl-4-pyridin-2-yl-1H-imidazol-2-yl)benzamide] results in decreased expression of TMEM178A mRNA (PMID 27188386)
- [NOG protein co-treated with trichostatin A co-treated with the compound co-treated with 4-(5-benzo(1,3)dioxol-5-yl-4-pyridin-2-yl-1H-imidazol-2-yl)benzamide] results in decreased expression of TMEM209 mRNA (PMID 27188386)
- [NOG protein co-treated with trichostatin A co-treated with the compound co-treated with 4-(5-benzo(1,3)dioxol-5-yl-4-pyridin-2-yl-1H-imidazol-2-yl)benzamide] results in decreased expression of TMEM237 mRNA (PMID 27188386)
- [NOG protein co-treated with trichostatin A co-treated with the compound co-treated with 4-(5-benzo(1,3)dioxol-5-yl-4-pyridin-2-yl-1H-imidazol-2-yl)benzamide] results in decreased expression of TMEM255A mRNA (PMID 27188386)
- [NOG protein co-treated with trichostatin A co-treated with the compound co-treated with 4-(5-benzo(1,3)dioxol-5-yl-4-pyridin-2-yl-1H-imidazol-2-yl)benzamide] results in decreased expression of TMEM35A mRNA (PMID 27188386)
- [NOG protein co-treated with trichostatin A co-treated with the compound co-treated with 4-(5-benzo(1,3)dioxol-5-yl-4-pyridin-2-yl-1H-imidazol-2-yl)benzamide] results in decreased expression of TMEM47 mRNA (PMID 27188386)
- [NOG protein co-treated with trichostatin A co-treated with the compound co-treated with 4-(5-benzo(1,3)dioxol-5-yl-4-pyridin-2-yl-1H-imidazol-2-yl)benzamide] results in decreased expression of TMEM74 mRNA (PMID 27188386)
- [NOG protein co-treated with trichostatin A co-treated with the compound co-treated with 4-(5-benzo(1,3)dioxol-5-yl-4-pyridin-2-yl-1H-imidazol-2-yl)benzamide] results in decreased expression of TMEM88 mRNA (PMID 27188386)
- [NOG protein co-treated with trichostatin A co-treated with the compound co-treated with 4-(5-benzo(1,3)dioxol-5-yl-4-pyridin-2-yl-1H-imidazol-2-yl)benzamide] results in decreased expression of TMEM98 mRNA (PMID 27188386)
- [NOG protein co-treated with trichostatin A co-treated with the compound co-treated with 4-(5-benzo(1,3)dioxol-5-yl-4-pyridin-2-yl-1H-imidazol-2-yl)benzamide] results in decreased expression of TMPO-AS1 mRNA (PMID 27188386)
- [NOG protein co-treated with trichostatin A co-treated with the compound co-treated with 4-(5-benzo(1,3)dioxol-5-yl-4-pyridin-2-yl-1H-imidazol-2-yl)benzamide] results in decreased expression of TMPO mRNA (PMID 27188386)
- [NOG protein co-treated with trichostatin A co-treated with the compound co-treated with 4-(5-benzo(1,3)dioxol-5-yl-4-pyridin-2-yl-1H-imidazol-2-yl)benzamide] results in decreased expression of TMSB15A mRNA (PMID 27188386)
- [NOG protein co-treated with trichostatin A co-treated with the compound co-treated with 4-(5-benzo(1,3)dioxol-5-yl-4-pyridin-2-yl-1H-imidazol-2-yl)benzamide] results in decreased expression of TMTC1 mRNA (PMID 27188386)
- [NOG protein co-treated with trichostatin A co-treated with the compound co-treated with 4-(5-benzo(1,3)dioxol-5-yl-4-pyridin-2-yl-1H-imidazol-2-yl)benzamide] results in decreased expression of TMTC2 mRNA (PMID 27188386)
- [NOG protein co-treated with trichostatin A co-treated with the compound co-treated with 4-(5-benzo(1,3)dioxol-5-yl-4-pyridin-2-yl-1H-imidazol-2-yl)benzamide] results in decreased expression of TMTC4 mRNA (PMID 27188386)
- [NOG protein co-treated with trichostatin A co-treated with the compound co-treated with 4-(5-benzo(1,3)dioxol-5-yl-4-pyridin-2-yl-1H-imidazol-2-yl)benzamide] results in decreased expression of TNNI3 mRNA (PMID 27188386)
- [NOG protein co-treated with trichostatin A co-treated with the compound co-treated with 4-(5-benzo(1,3)dioxol-5-yl-4-pyridin-2-yl-1H-imidazol-2-yl)benzamide] results in decreased expression of TNRC6C mRNA (PMID 27188386)
- [NOG protein co-treated with trichostatin A co-treated with the compound co-treated with 4-(5-benzo(1,3)dioxol-5-yl-4-pyridin-2-yl-1H-imidazol-2-yl)benzamide] results in decreased expression of TOP1 mRNA (PMID 27188386)
- [NOG protein co-treated with trichostatin A co-treated with the compound co-treated with 4-(5-benzo(1,3)dioxol-5-yl-4-pyridin-2-yl-1H-imidazol-2-yl)benzamide] results in decreased expression of TOX3 mRNA (PMID 27188386)
- [NOG protein co-treated with trichostatin A co-treated with the compound co-treated with 4-(5-benzo(1,3)dioxol-5-yl-4-pyridin-2-yl-1H-imidazol-2-yl)benzamide] results in decreased expression of TP53TG1 mRNA (PMID 27188386)
- [NOG protein co-treated with trichostatin A co-treated with the compound co-treated with 4-(5-benzo(1,3)dioxol-5-yl-4-pyridin-2-yl-1H-imidazol-2-yl)benzamide] results in decreased expression of TPBG mRNA (PMID 27188386)
- [NOG protein co-treated with trichostatin A co-treated with the compound co-treated with 4-(5-benzo(1,3)dioxol-5-yl-4-pyridin-2-yl-1H-imidazol-2-yl)benzamide] results in decreased expression of TPD52 mRNA (PMID 27188386)
- [NOG protein co-treated with trichostatin A co-treated with the compound co-treated with 4-(5-benzo(1,3)dioxol-5-yl-4-pyridin-2-yl-1H-imidazol-2-yl)benzamide] results in decreased expression of TPM1 mRNA (PMID 27188386)
- [NOG protein co-treated with trichostatin A co-treated with the compound co-treated with 4-(5-benzo(1,3)dioxol-5-yl-4-pyridin-2-yl-1H-imidazol-2-yl)benzamide] results in decreased expression of TPM4 mRNA (PMID 27188386)
- [NOG protein co-treated with trichostatin A co-treated with the compound co-treated with 4-(5-benzo(1,3)dioxol-5-yl-4-pyridin-2-yl-1H-imidazol-2-yl)benzamide] results in decreased expression of TPR mRNA (PMID 27188386)
- [NOG protein co-treated with trichostatin A co-treated with the compound co-treated with 4-(5-benzo(1,3)dioxol-5-yl-4-pyridin-2-yl-1H-imidazol-2-yl)benzamide] results in decreased expression of TPST2 mRNA (PMID 27188386)
- [NOG protein co-treated with trichostatin A co-treated with the compound co-treated with 4-(5-benzo(1,3)dioxol-5-yl-4-pyridin-2-yl-1H-imidazol-2-yl)benzamide] results in decreased expression of TRAF3IP2-AS1 mRNA (PMID 27188386)
- [NOG protein co-treated with trichostatin A co-treated with the compound co-treated with 4-(5-benzo(1,3)dioxol-5-yl-4-pyridin-2-yl-1H-imidazol-2-yl)benzamide] results in decreased expression of TRDMT1 mRNA (PMID 27188386)
- [NOG protein co-treated with trichostatin A co-treated with the compound co-treated with 4-(5-benzo(1,3)dioxol-5-yl-4-pyridin-2-yl-1H-imidazol-2-yl)benzamide] results in decreased expression of TRERF1 mRNA (PMID 27188386)
- [NOG protein co-treated with trichostatin A co-treated with the compound co-treated with 4-(5-benzo(1,3)dioxol-5-yl-4-pyridin-2-yl-1H-imidazol-2-yl)benzamide] results in decreased expression of TRIB1 mRNA (PMID 27188386)
- [NOG protein co-treated with trichostatin A co-treated with the compound co-treated with 4-(5-benzo(1,3)dioxol-5-yl-4-pyridin-2-yl-1H-imidazol-2-yl)benzamide] results in decreased expression of TRIM23 mRNA (PMID 27188386)
- [NOG protein co-treated with trichostatin A co-treated with the compound co-treated with 4-(5-benzo(1,3)dioxol-5-yl-4-pyridin-2-yl-1H-imidazol-2-yl)benzamide] results in decreased expression of TRIM36 mRNA (PMID 27188386)
- [NOG protein co-treated with trichostatin A co-treated with the compound co-treated with 4-(5-benzo(1,3)dioxol-5-yl-4-pyridin-2-yl-1H-imidazol-2-yl)benzamide] results in decreased expression of TRIM59 mRNA (PMID 27188386)
- [NOG protein co-treated with trichostatin A co-treated with the compound co-treated with 4-(5-benzo(1,3)dioxol-5-yl-4-pyridin-2-yl-1H-imidazol-2-yl)benzamide] results in decreased expression of TRMT1L mRNA (PMID 27188386)
- [NOG protein co-treated with trichostatin A co-treated with the compound co-treated with 4-(5-benzo(1,3)dioxol-5-yl-4-pyridin-2-yl-1H-imidazol-2-yl)benzamide] results in decreased expression of TRPC4 mRNA (PMID 27188386)
- [NOG protein co-treated with trichostatin A co-treated with the compound co-treated with 4-(5-benzo(1,3)dioxol-5-yl-4-pyridin-2-yl-1H-imidazol-2-yl)benzamide] results in decreased expression of TSC22D1 mRNA (PMID 27188386)
- [NOG protein co-treated with trichostatin A co-treated with the compound co-treated with 4-(5-benzo(1,3)dioxol-5-yl-4-pyridin-2-yl-1H-imidazol-2-yl)benzamide] results in decreased expression of TSHZ3 mRNA (PMID 27188386)
- [NOG protein co-treated with trichostatin A co-treated with the compound co-treated with 4-(5-benzo(1,3)dioxol-5-yl-4-pyridin-2-yl-1H-imidazol-2-yl)benzamide] results in decreased expression of TSPAN12 mRNA (PMID 27188386)
- [NOG protein co-treated with trichostatin A co-treated with the compound co-treated with 4-(5-benzo(1,3)dioxol-5-yl-4-pyridin-2-yl-1H-imidazol-2-yl)benzamide] results in decreased expression of TSPAN13 mRNA (PMID 27188386)
- [NOG protein co-treated with trichostatin A co-treated with the compound co-treated with 4-(5-benzo(1,3)dioxol-5-yl-4-pyridin-2-yl-1H-imidazol-2-yl)benzamide] results in decreased expression of TSPAN18 mRNA (PMID 27188386)
- [NOG protein co-treated with trichostatin A co-treated with the compound co-treated with 4-(5-benzo(1,3)dioxol-5-yl-4-pyridin-2-yl-1H-imidazol-2-yl)benzamide] results in decreased expression of TSPAN2 mRNA (PMID 27188386)
- [NOG protein co-treated with trichostatin A co-treated with the compound co-treated with 4-(5-benzo(1,3)dioxol-5-yl-4-pyridin-2-yl-1H-imidazol-2-yl)benzamide] results in decreased expression of TSPAN33 mRNA (PMID 27188386)
- [NOG protein co-treated with trichostatin A co-treated with the compound co-treated with 4-(5-benzo(1,3)dioxol-5-yl-4-pyridin-2-yl-1H-imidazol-2-yl)benzamide] results in decreased expression of TSPAN5 mRNA (PMID 27188386)
- [NOG protein co-treated with trichostatin A co-treated with the compound co-treated with 4-(5-benzo(1,3)dioxol-5-yl-4-pyridin-2-yl-1H-imidazol-2-yl)benzamide] results in decreased expression of TTBK2 mRNA (PMID 27188386)
- [NOG protein co-treated with trichostatin A co-treated with the compound co-treated with 4-(5-benzo(1,3)dioxol-5-yl-4-pyridin-2-yl-1H-imidazol-2-yl)benzamide] results in decreased expression of TTC28-AS1 mRNA (PMID 27188386)
- [NOG protein co-treated with trichostatin A co-treated with the compound co-treated with 4-(5-benzo(1,3)dioxol-5-yl-4-pyridin-2-yl-1H-imidazol-2-yl)benzamide] results in decreased expression of TTC32 mRNA (PMID 27188386)
- [NOG protein co-treated with trichostatin A co-treated with the compound co-treated with 4-(5-benzo(1,3)dioxol-5-yl-4-pyridin-2-yl-1H-imidazol-2-yl)benzamide] results in decreased expression of TTK mRNA (PMID 27188386)
- [NOG protein co-treated with trichostatin A co-treated with the compound co-treated with 4-(5-benzo(1,3)dioxol-5-yl-4-pyridin-2-yl-1H-imidazol-2-yl)benzamide] results in decreased expression of TTLL6 mRNA (PMID 27188386)
- [NOG protein co-treated with trichostatin A co-treated with the compound co-treated with 4-(5-benzo(1,3)dioxol-5-yl-4-pyridin-2-yl-1H-imidazol-2-yl)benzamide] results in decreased expression of TTYH1 mRNA (PMID 27188386)
- [NOG protein co-treated with trichostatin A co-treated with the compound co-treated with 4-(5-benzo(1,3)dioxol-5-yl-4-pyridin-2-yl-1H-imidazol-2-yl)benzamide] results in decreased expression of TUT4 mRNA (PMID 27188386)
- [NOG protein co-treated with trichostatin A co-treated with the compound co-treated with 4-(5-benzo(1,3)dioxol-5-yl-4-pyridin-2-yl-1H-imidazol-2-yl)benzamide] results in decreased expression of TVP23A mRNA (PMID 27188386)
- [NOG protein co-treated with trichostatin A co-treated with the compound co-treated with 4-(5-benzo(1,3)dioxol-5-yl-4-pyridin-2-yl-1H-imidazol-2-yl)benzamide] results in decreased expression of TYRO3 mRNA (PMID 27188386)
- [NOG protein co-treated with trichostatin A co-treated with the compound co-treated with 4-(5-benzo(1,3)dioxol-5-yl-4-pyridin-2-yl-1H-imidazol-2-yl)benzamide] results in decreased expression of UBE2E1 mRNA (PMID 27188386)
- [NOG protein co-treated with trichostatin A co-treated with the compound co-treated with 4-(5-benzo(1,3)dioxol-5-yl-4-pyridin-2-yl-1H-imidazol-2-yl)benzamide] results in decreased expression of UBE2E2 mRNA (PMID 27188386)
- [NOG protein co-treated with trichostatin A co-treated with the compound co-treated with 4-(5-benzo(1,3)dioxol-5-yl-4-pyridin-2-yl-1H-imidazol-2-yl)benzamide] results in decreased expression of UBE2I mRNA (PMID 27188386)
- [NOG protein co-treated with trichostatin A co-treated with the compound co-treated with 4-(5-benzo(1,3)dioxol-5-yl-4-pyridin-2-yl-1H-imidazol-2-yl)benzamide] results in decreased expression of UBE2J1 mRNA (PMID 27188386)
- [NOG protein co-treated with trichostatin A co-treated with the compound co-treated with 4-(5-benzo(1,3)dioxol-5-yl-4-pyridin-2-yl-1H-imidazol-2-yl)benzamide] results in decreased expression of UBE2W mRNA (PMID 27188386)
- [NOG protein co-treated with trichostatin A co-treated with the compound co-treated with 4-(5-benzo(1,3)dioxol-5-yl-4-pyridin-2-yl-1H-imidazol-2-yl)benzamide] results in decreased expression of UBR5 mRNA (PMID 27188386)
- [NOG protein co-treated with trichostatin A co-treated with the compound co-treated with 4-(5-benzo(1,3)dioxol-5-yl-4-pyridin-2-yl-1H-imidazol-2-yl)benzamide] results in decreased expression of UHMK1 mRNA (PMID 27188386)
- [NOG protein co-treated with trichostatin A co-treated with the compound co-treated with 4-(5-benzo(1,3)dioxol-5-yl-4-pyridin-2-yl-1H-imidazol-2-yl)benzamide] results in decreased expression of UMAD1 mRNA (PMID 27188386)
- [NOG protein co-treated with trichostatin A co-treated with the compound co-treated with 4-(5-benzo(1,3)dioxol-5-yl-4-pyridin-2-yl-1H-imidazol-2-yl)benzamide] results in decreased expression of UNC5D mRNA (PMID 27188386)
- [NOG protein co-treated with trichostatin A co-treated with the compound co-treated with 4-(5-benzo(1,3)dioxol-5-yl-4-pyridin-2-yl-1H-imidazol-2-yl)benzamide] results in decreased expression of UPP1 mRNA (PMID 27188386)
- [NOG protein co-treated with trichostatin A co-treated with the compound co-treated with 4-(5-benzo(1,3)dioxol-5-yl-4-pyridin-2-yl-1H-imidazol-2-yl)benzamide] results in decreased expression of USP34 mRNA (PMID 27188386)
- [NOG protein co-treated with trichostatin A co-treated with the compound co-treated with 4-(5-benzo(1,3)dioxol-5-yl-4-pyridin-2-yl-1H-imidazol-2-yl)benzamide] results in decreased expression of USP42 mRNA (PMID 27188386)
- [NOG protein co-treated with trichostatin A co-treated with the compound co-treated with 4-(5-benzo(1,3)dioxol-5-yl-4-pyridin-2-yl-1H-imidazol-2-yl)benzamide] results in decreased expression of USP44 mRNA (PMID 27188386)
- [NOG protein co-treated with trichostatin A co-treated with the compound co-treated with 4-(5-benzo(1,3)dioxol-5-yl-4-pyridin-2-yl-1H-imidazol-2-yl)benzamide] results in decreased expression of USP49 mRNA (PMID 27188386)
- [NOG protein co-treated with trichostatin A co-treated with the compound co-treated with 4-(5-benzo(1,3)dioxol-5-yl-4-pyridin-2-yl-1H-imidazol-2-yl)benzamide] results in decreased expression of VAMP1 mRNA (PMID 27188386)
- [NOG protein co-treated with trichostatin A co-treated with the compound co-treated with 4-(5-benzo(1,3)dioxol-5-yl-4-pyridin-2-yl-1H-imidazol-2-yl)benzamide] results in decreased expression of VAPB mRNA (PMID 27188386)
- [NOG protein co-treated with trichostatin A co-treated with the compound co-treated with 4-(5-benzo(1,3)dioxol-5-yl-4-pyridin-2-yl-1H-imidazol-2-yl)benzamide] results in decreased expression of VAT1L mRNA (PMID 27188386)
- [NOG protein co-treated with trichostatin A co-treated with the compound co-treated with 4-(5-benzo(1,3)dioxol-5-yl-4-pyridin-2-yl-1H-imidazol-2-yl)benzamide] results in decreased expression of VEZT mRNA (PMID 27188386)
- [NOG protein co-treated with trichostatin A co-treated with the compound co-treated with 4-(5-benzo(1,3)dioxol-5-yl-4-pyridin-2-yl-1H-imidazol-2-yl)benzamide] results in decreased expression of VOPP1 mRNA (PMID 27188386)
- [NOG protein co-treated with trichostatin A co-treated with the compound co-treated with 4-(5-benzo(1,3)dioxol-5-yl-4-pyridin-2-yl-1H-imidazol-2-yl)benzamide] results in decreased expression of VPS37A mRNA (PMID 27188386)
- [NOG protein co-treated with trichostatin A co-treated with the compound co-treated with 4-(5-benzo(1,3)dioxol-5-yl-4-pyridin-2-yl-1H-imidazol-2-yl)benzamide] results in decreased expression of VPS37D mRNA (PMID 27188386)
- [NOG protein co-treated with trichostatin A co-treated with the compound co-treated with 4-(5-benzo(1,3)dioxol-5-yl-4-pyridin-2-yl-1H-imidazol-2-yl)benzamide] results in decreased expression of VPS50 mRNA (PMID 27188386)
- [NOG protein co-treated with trichostatin A co-treated with the compound co-treated with 4-(5-benzo(1,3)dioxol-5-yl-4-pyridin-2-yl-1H-imidazol-2-yl)benzamide] results in decreased expression of VSNL1 mRNA (PMID 27188386)
- [NOG protein co-treated with trichostatin A co-treated with the compound co-treated with 4-(5-benzo(1,3)dioxol-5-yl-4-pyridin-2-yl-1H-imidazol-2-yl)benzamide] results in decreased expression of WAC mRNA (PMID 27188386)
- [NOG protein co-treated with trichostatin A co-treated with the compound co-treated with 4-(5-benzo(1,3)dioxol-5-yl-4-pyridin-2-yl-1H-imidazol-2-yl)benzamide] results in decreased expression of WASF1 mRNA (PMID 27188386)
- [NOG protein co-treated with trichostatin A co-treated with the compound co-treated with 4-(5-benzo(1,3)dioxol-5-yl-4-pyridin-2-yl-1H-imidazol-2-yl)benzamide] results in decreased expression of WASF3 mRNA (PMID 27188386)
- [NOG protein co-treated with trichostatin A co-treated with the compound co-treated with 4-(5-benzo(1,3)dioxol-5-yl-4-pyridin-2-yl-1H-imidazol-2-yl)benzamide] results in decreased expression of WDFY1 mRNA (PMID 27188386)
- [NOG protein co-treated with trichostatin A co-treated with the compound co-treated with 4-(5-benzo(1,3)dioxol-5-yl-4-pyridin-2-yl-1H-imidazol-2-yl)benzamide] results in decreased expression of WDHD1 mRNA (PMID 27188386)
- [NOG protein co-treated with trichostatin A co-treated with the compound co-treated with 4-(5-benzo(1,3)dioxol-5-yl-4-pyridin-2-yl-1H-imidazol-2-yl)benzamide] results in decreased expression of WDR76 mRNA (PMID 27188386)
- [NOG protein co-treated with trichostatin A co-treated with the compound co-treated with 4-(5-benzo(1,3)dioxol-5-yl-4-pyridin-2-yl-1H-imidazol-2-yl)benzamide] results in decreased expression of WIPF1 mRNA (PMID 27188386)
- [NOG protein co-treated with trichostatin A co-treated with the compound co-treated with 4-(5-benzo(1,3)dioxol-5-yl-4-pyridin-2-yl-1H-imidazol-2-yl)benzamide] results in decreased expression of WNK1 mRNA (PMID 27188386)
- [NOG protein co-treated with trichostatin A co-treated with the compound co-treated with 4-(5-benzo(1,3)dioxol-5-yl-4-pyridin-2-yl-1H-imidazol-2-yl)benzamide] results in decreased expression of WNK3 mRNA (PMID 27188386)
- [NOG protein co-treated with trichostatin A co-treated with the compound co-treated with 4-(5-benzo(1,3)dioxol-5-yl-4-pyridin-2-yl-1H-imidazol-2-yl)benzamide] results in decreased expression of WNT5B mRNA (PMID 27188386)
- [NOG protein co-treated with trichostatin A co-treated with the compound co-treated with 4-(5-benzo(1,3)dioxol-5-yl-4-pyridin-2-yl-1H-imidazol-2-yl)benzamide] results in decreased expression of WSCD1 mRNA (PMID 27188386)
- [NOG protein co-treated with trichostatin A co-treated with the compound co-treated with 4-(5-benzo(1,3)dioxol-5-yl-4-pyridin-2-yl-1H-imidazol-2-yl)benzamide] results in decreased expression of XYLT1 mRNA (PMID 27188386)
- [NOG protein co-treated with trichostatin A co-treated with the compound co-treated with 4-(5-benzo(1,3)dioxol-5-yl-4-pyridin-2-yl-1H-imidazol-2-yl)benzamide] results in decreased expression of YEATS4 mRNA (PMID 27188386)
- [NOG protein co-treated with trichostatin A co-treated with the compound co-treated with 4-(5-benzo(1,3)dioxol-5-yl-4-pyridin-2-yl-1H-imidazol-2-yl)benzamide] results in decreased expression of YPEL1 mRNA (PMID 27188386)
- [NOG protein co-treated with trichostatin A co-treated with the compound co-treated with 4-(5-benzo(1,3)dioxol-5-yl-4-pyridin-2-yl-1H-imidazol-2-yl)benzamide] results in decreased expression of YPEL2 mRNA (PMID 27188386)
- [NOG protein co-treated with trichostatin A co-treated with the compound co-treated with 4-(5-benzo(1,3)dioxol-5-yl-4-pyridin-2-yl-1H-imidazol-2-yl)benzamide] results in decreased expression of ZBED6 mRNA (PMID 27188386)
- [NOG protein co-treated with trichostatin A co-treated with the compound co-treated with 4-(5-benzo(1,3)dioxol-5-yl-4-pyridin-2-yl-1H-imidazol-2-yl)benzamide] results in decreased expression of ZBTB16 mRNA (PMID 27188386)
- [NOG protein co-treated with trichostatin A co-treated with the compound co-treated with 4-(5-benzo(1,3)dioxol-5-yl-4-pyridin-2-yl-1H-imidazol-2-yl)benzamide] results in decreased expression of ZBTB21 mRNA (PMID 27188386)
- [NOG protein co-treated with trichostatin A co-treated with the compound co-treated with 4-(5-benzo(1,3)dioxol-5-yl-4-pyridin-2-yl-1H-imidazol-2-yl)benzamide] results in decreased expression of ZBTB26 mRNA (PMID 27188386)
- [NOG protein co-treated with trichostatin A co-treated with the compound co-treated with 4-(5-benzo(1,3)dioxol-5-yl-4-pyridin-2-yl-1H-imidazol-2-yl)benzamide] results in decreased expression of ZBTB46 mRNA (PMID 27188386)
- [NOG protein co-treated with trichostatin A co-treated with the compound co-treated with 4-(5-benzo(1,3)dioxol-5-yl-4-pyridin-2-yl-1H-imidazol-2-yl)benzamide] results in decreased expression of ZC3H12C mRNA (PMID 27188386)
- [NOG protein co-treated with trichostatin A co-treated with the compound co-treated with 4-(5-benzo(1,3)dioxol-5-yl-4-pyridin-2-yl-1H-imidazol-2-yl)benzamide] results in decreased expression of ZDHHC2 mRNA (PMID 27188386)
- [NOG protein co-treated with trichostatin A co-treated with the compound co-treated with 4-(5-benzo(1,3)dioxol-5-yl-4-pyridin-2-yl-1H-imidazol-2-yl)benzamide] results in decreased expression of ZEB1-AS1 mRNA (PMID 27188386)
- [NOG protein co-treated with trichostatin A co-treated with the compound co-treated with 4-(5-benzo(1,3)dioxol-5-yl-4-pyridin-2-yl-1H-imidazol-2-yl)benzamide] results in decreased expression of ZEB1 mRNA (PMID 27188386)

Compound: dorsomorphin (MeSH C516138)
